4-(5-benzo(1,3)dioxol-5-yl-4-pyridin-2-yl-1H-imidazol-2-yl)benzamide (part 42 of 119)
Homo sapiens, Comparative Toxicogenomics Database, MeSH C459179

- [LDN 193189 co-treated with 4-(5-benzo(1,3)dioxol-5-yl-4-pyridin-2-yl-1H-imidazol-2-yl)benzamide co-treated with FGF2 protein] results in increased expression of TUBB4B protein (PMID 37664457)
- [LDN 193189 co-treated with 4-(5-benzo(1,3)dioxol-5-yl-4-pyridin-2-yl-1H-imidazol-2-yl)benzamide co-treated with FGF2 protein] results in increased expression of TUBB8 protein (PMID 37664457)
- [LDN 193189 co-treated with 4-(5-benzo(1,3)dioxol-5-yl-4-pyridin-2-yl-1H-imidazol-2-yl)benzamide co-treated with FGF2 protein] results in increased expression of TYMS protein (PMID 37664457)
- [LDN 193189 co-treated with 4-(5-benzo(1,3)dioxol-5-yl-4-pyridin-2-yl-1H-imidazol-2-yl)benzamide co-treated with FGF2 protein] results in increased expression of UBA1 protein (PMID 37664457)
- [LDN 193189 co-treated with 4-(5-benzo(1,3)dioxol-5-yl-4-pyridin-2-yl-1H-imidazol-2-yl)benzamide co-treated with FGF2 protein] results in increased expression of UBA2 protein (PMID 37664457)
- [LDN 193189 co-treated with 4-(5-benzo(1,3)dioxol-5-yl-4-pyridin-2-yl-1H-imidazol-2-yl)benzamide co-treated with FGF2 protein] results in increased expression of UBA6 protein (PMID 37664457)
- [LDN 193189 co-treated with 4-(5-benzo(1,3)dioxol-5-yl-4-pyridin-2-yl-1H-imidazol-2-yl)benzamide co-treated with FGF2 protein] results in increased expression of UBE2I protein (PMID 37664457)
- [LDN 193189 co-treated with 4-(5-benzo(1,3)dioxol-5-yl-4-pyridin-2-yl-1H-imidazol-2-yl)benzamide co-treated with FGF2 protein] results in increased expression of UBLCP1 protein (PMID 37664457)
- [LDN 193189 co-treated with 4-(5-benzo(1,3)dioxol-5-yl-4-pyridin-2-yl-1H-imidazol-2-yl)benzamide co-treated with FGF2 protein] results in increased expression of UBQLN2 protein (PMID 37664457)
- [LDN 193189 co-treated with 4-(5-benzo(1,3)dioxol-5-yl-4-pyridin-2-yl-1H-imidazol-2-yl)benzamide co-treated with FGF2 protein] results in increased expression of UBQLN4 protein (PMID 37664457)
- [LDN 193189 co-treated with 4-(5-benzo(1,3)dioxol-5-yl-4-pyridin-2-yl-1H-imidazol-2-yl)benzamide co-treated with FGF2 protein] results in increased expression of UBXN1 protein (PMID 37664457)
- [LDN 193189 co-treated with 4-(5-benzo(1,3)dioxol-5-yl-4-pyridin-2-yl-1H-imidazol-2-yl)benzamide co-treated with FGF2 protein] results in increased expression of UBXN7 protein (PMID 37664457)
- [LDN 193189 co-treated with 4-(5-benzo(1,3)dioxol-5-yl-4-pyridin-2-yl-1H-imidazol-2-yl)benzamide co-treated with FGF2 protein] results in increased expression of UFM1 protein (PMID 37664457)
- [LDN 193189 co-treated with 4-(5-benzo(1,3)dioxol-5-yl-4-pyridin-2-yl-1H-imidazol-2-yl)benzamide co-treated with FGF2 protein] results in increased expression of UGDH protein (PMID 37664457)
- [LDN 193189 co-treated with 4-(5-benzo(1,3)dioxol-5-yl-4-pyridin-2-yl-1H-imidazol-2-yl)benzamide co-treated with FGF2 protein] results in increased expression of UHRF1 protein (PMID 37664457)
- [LDN 193189 co-treated with 4-(5-benzo(1,3)dioxol-5-yl-4-pyridin-2-yl-1H-imidazol-2-yl)benzamide co-treated with FGF2 protein] results in increased expression of UNC119B protein (PMID 37664457)
- [LDN 193189 co-treated with 4-(5-benzo(1,3)dioxol-5-yl-4-pyridin-2-yl-1H-imidazol-2-yl)benzamide co-treated with FGF2 protein] results in increased expression of USP47 protein (PMID 37664457)
- [LDN 193189 co-treated with 4-(5-benzo(1,3)dioxol-5-yl-4-pyridin-2-yl-1H-imidazol-2-yl)benzamide co-treated with FGF2 protein] results in increased expression of USP5 protein (PMID 37664457)
- [LDN 193189 co-treated with 4-(5-benzo(1,3)dioxol-5-yl-4-pyridin-2-yl-1H-imidazol-2-yl)benzamide co-treated with FGF2 protein] results in increased expression of VAC14 protein (PMID 37664457)
- [LDN 193189 co-treated with 4-(5-benzo(1,3)dioxol-5-yl-4-pyridin-2-yl-1H-imidazol-2-yl)benzamide co-treated with FGF2 protein] results in increased expression of VAMP2 protein (PMID 37664457)
- [LDN 193189 co-treated with 4-(5-benzo(1,3)dioxol-5-yl-4-pyridin-2-yl-1H-imidazol-2-yl)benzamide co-treated with FGF2 protein] results in increased expression of VANGL2 protein (PMID 37664457)
- [LDN 193189 co-treated with 4-(5-benzo(1,3)dioxol-5-yl-4-pyridin-2-yl-1H-imidazol-2-yl)benzamide co-treated with FGF2 protein] results in increased expression of VAPA protein (PMID 37664457)
- [LDN 193189 co-treated with 4-(5-benzo(1,3)dioxol-5-yl-4-pyridin-2-yl-1H-imidazol-2-yl)benzamide co-treated with FGF2 protein] results in increased expression of VAPB protein (PMID 37664457)
- [LDN 193189 co-treated with 4-(5-benzo(1,3)dioxol-5-yl-4-pyridin-2-yl-1H-imidazol-2-yl)benzamide co-treated with FGF2 protein] results in increased expression of VAT1L protein (PMID 37664457)
- [LDN 193189 co-treated with 4-(5-benzo(1,3)dioxol-5-yl-4-pyridin-2-yl-1H-imidazol-2-yl)benzamide co-treated with FGF2 protein] results in increased expression of VBP1 protein (PMID 37664457)
- [LDN 193189 co-treated with 4-(5-benzo(1,3)dioxol-5-yl-4-pyridin-2-yl-1H-imidazol-2-yl)benzamide co-treated with FGF2 protein] results in increased expression of VCAN protein (PMID 37664457)
- [LDN 193189 co-treated with 4-(5-benzo(1,3)dioxol-5-yl-4-pyridin-2-yl-1H-imidazol-2-yl)benzamide co-treated with FGF2 protein] results in increased expression of VDAC3 protein (PMID 37664457)
- [LDN 193189 co-treated with 4-(5-benzo(1,3)dioxol-5-yl-4-pyridin-2-yl-1H-imidazol-2-yl)benzamide co-treated with FGF2 protein] results in increased expression of VIM mRNA (PMID 37664457)
- [LDN 193189 co-treated with 4-(5-benzo(1,3)dioxol-5-yl-4-pyridin-2-yl-1H-imidazol-2-yl)benzamide co-treated with FGF2 protein] results in increased expression of VPS26A protein (PMID 37664457)
- [LDN 193189 co-treated with 4-(5-benzo(1,3)dioxol-5-yl-4-pyridin-2-yl-1H-imidazol-2-yl)benzamide co-treated with FGF2 protein] results in increased expression of VPS29 protein (PMID 37664457)
- [LDN 193189 co-treated with 4-(5-benzo(1,3)dioxol-5-yl-4-pyridin-2-yl-1H-imidazol-2-yl)benzamide co-treated with FGF2 protein] results in increased expression of VPS35 protein (PMID 37664457)
- [LDN 193189 co-treated with 4-(5-benzo(1,3)dioxol-5-yl-4-pyridin-2-yl-1H-imidazol-2-yl)benzamide co-treated with FGF2 protein] results in increased expression of VPS4A protein (PMID 37664457)
- [LDN 193189 co-treated with 4-(5-benzo(1,3)dioxol-5-yl-4-pyridin-2-yl-1H-imidazol-2-yl)benzamide co-treated with FGF2 protein] results in increased expression of WDR5 protein (PMID 37664457)
- [LDN 193189 co-treated with 4-(5-benzo(1,3)dioxol-5-yl-4-pyridin-2-yl-1H-imidazol-2-yl)benzamide co-treated with FGF2 protein] results in increased expression of WDR70 protein (PMID 37664457)
- [LDN 193189 co-treated with 4-(5-benzo(1,3)dioxol-5-yl-4-pyridin-2-yl-1H-imidazol-2-yl)benzamide co-treated with FGF2 protein] results in increased expression of WDR82 protein (PMID 37664457)
- [LDN 193189 co-treated with 4-(5-benzo(1,3)dioxol-5-yl-4-pyridin-2-yl-1H-imidazol-2-yl)benzamide co-treated with FGF2 protein] results in increased expression of WIZ protein (PMID 37664457)
- [LDN 193189 co-treated with 4-(5-benzo(1,3)dioxol-5-yl-4-pyridin-2-yl-1H-imidazol-2-yl)benzamide co-treated with FGF2 protein] results in increased expression of XPNPEP1 protein (PMID 37664457)
- [LDN 193189 co-treated with 4-(5-benzo(1,3)dioxol-5-yl-4-pyridin-2-yl-1H-imidazol-2-yl)benzamide co-treated with FGF2 protein] results in increased expression of XRCC1 protein (PMID 37664457)
- [LDN 193189 co-treated with 4-(5-benzo(1,3)dioxol-5-yl-4-pyridin-2-yl-1H-imidazol-2-yl)benzamide co-treated with FGF2 protein] results in increased expression of YLPM1 protein (PMID 37664457)
- [LDN 193189 co-treated with 4-(5-benzo(1,3)dioxol-5-yl-4-pyridin-2-yl-1H-imidazol-2-yl)benzamide co-treated with FGF2 protein] results in increased expression of YWHAE protein (PMID 37664457)
- [LDN 193189 co-treated with 4-(5-benzo(1,3)dioxol-5-yl-4-pyridin-2-yl-1H-imidazol-2-yl)benzamide co-treated with FGF2 protein] results in increased expression of YWHAQ protein (PMID 37664457)
- [LDN 193189 co-treated with 4-(5-benzo(1,3)dioxol-5-yl-4-pyridin-2-yl-1H-imidazol-2-yl)benzamide co-treated with FGF2 protein] results in increased expression of YWHAZ protein (PMID 37664457)
- [LDN 193189 co-treated with 4-(5-benzo(1,3)dioxol-5-yl-4-pyridin-2-yl-1H-imidazol-2-yl)benzamide co-treated with FGF2 protein] results in increased expression of ZMYM4 protein (PMID 37664457)
- [LDN 193189 co-treated with 4-(5-benzo(1,3)dioxol-5-yl-4-pyridin-2-yl-1H-imidazol-2-yl)benzamide co-treated with FGF2 protein] results in increased expression of ZNF428 protein (PMID 37664457)
- [LDN 193189 co-treated with 4-(5-benzo(1,3)dioxol-5-yl-4-pyridin-2-yl-1H-imidazol-2-yl)benzamide co-treated with FGF2 protein] results in increased expression of ZRANB2 protein (PMID 37664457)
- [LDN 193189 co-treated with 4-(5-benzo(1,3)dioxol-5-yl-4-pyridin-2-yl-1H-imidazol-2-yl)benzamide co-treated with FGF2 protein] results in increased expression of ZSCAN18 protein (PMID 37664457)
- [NOG protein co-treated with entinostat co-treated with dorsomorphin co-treated with 4-(5-benzo(1,3)dioxol-5-yl-4-pyridin-2-yl-1H-imidazol-2-yl)benzamide] results in increased expression of FGF2 mRNA (PMID 27188386)
- [NOG protein co-treated with belinostat co-treated with dorsomorphin co-treated with 4-(5-benzo(1,3)dioxol-5-yl-4-pyridin-2-yl-1H-imidazol-2-yl)benzamide] results in increased expression of FGF4 mRNA (PMID 27188386)
- [NOG protein co-treated with entinostat co-treated with dorsomorphin co-treated with 4-(5-benzo(1,3)dioxol-5-yl-4-pyridin-2-yl-1H-imidazol-2-yl)benzamide] results in increased expression of FGF4 mRNA (PMID 27188386)
- 4-(5-benzo(1,3)dioxol-5-yl-4-pyridin-2-yl-1H-imidazol-2-yl)benzamide promotes the reaction [Chir 99021 results in increased expression of FGF8 mRNA] (PMID 31711903)
- [NOG protein co-treated with entinostat co-treated with dorsomorphin co-treated with 4-(5-benzo(1,3)dioxol-5-yl-4-pyridin-2-yl-1H-imidazol-2-yl)benzamide] results in decreased expression of FGF8 mRNA (PMID 27188386)
- [NOG protein co-treated with Panobinostat co-treated with dorsomorphin co-treated with 4-(5-benzo(1,3)dioxol-5-yl-4-pyridin-2-yl-1H-imidazol-2-yl)benzamide] results in decreased expression of FGF8 mRNA (PMID 27188386)
- [NOG protein co-treated with Phenylmercuric Acetate co-treated with dorsomorphin co-treated with 4-(5-benzo(1,3)dioxol-5-yl-4-pyridin-2-yl-1H-imidazol-2-yl)benzamide] results in decreased expression of FGF8 mRNA (PMID 27188386)
- [NOG protein co-treated with trichostatin A co-treated with dorsomorphin co-treated with 4-(5-benzo(1,3)dioxol-5-yl-4-pyridin-2-yl-1H-imidazol-2-yl)benzamide] results in decreased expression of FGF8 mRNA (PMID 27188386)
- [NOG protein co-treated with belinostat co-treated with dorsomorphin co-treated with 4-(5-benzo(1,3)dioxol-5-yl-4-pyridin-2-yl-1H-imidazol-2-yl)benzamide] results in decreased expression of FGF9 mRNA (PMID 27188386)
- [NOG protein co-treated with entinostat co-treated with dorsomorphin co-treated with 4-(5-benzo(1,3)dioxol-5-yl-4-pyridin-2-yl-1H-imidazol-2-yl)benzamide] results in decreased expression of FGF9 mRNA (PMID 27188386)
- [NOG protein co-treated with mercuric bromide co-treated with dorsomorphin co-treated with 4-(5-benzo(1,3)dioxol-5-yl-4-pyridin-2-yl-1H-imidazol-2-yl)benzamide] results in decreased expression of FGF9 mRNA (PMID 27188386)
- [NOG protein co-treated with Panobinostat co-treated with dorsomorphin co-treated with 4-(5-benzo(1,3)dioxol-5-yl-4-pyridin-2-yl-1H-imidazol-2-yl)benzamide] results in decreased expression of FGF9 mRNA (PMID 27188386)
- [NOG protein co-treated with p-Chloromercuribenzoic Acid co-treated with dorsomorphin co-treated with 4-(5-benzo(1,3)dioxol-5-yl-4-pyridin-2-yl-1H-imidazol-2-yl)benzamide] results in decreased expression of FGF9 mRNA (PMID 27188386)
- [NOG protein co-treated with Phenylmercuric Acetate co-treated with dorsomorphin co-treated with 4-(5-benzo(1,3)dioxol-5-yl-4-pyridin-2-yl-1H-imidazol-2-yl)benzamide] results in decreased expression of FGF9 mRNA (PMID 27188386)
- [NOG protein co-treated with trichostatin A co-treated with dorsomorphin co-treated with 4-(5-benzo(1,3)dioxol-5-yl-4-pyridin-2-yl-1H-imidazol-2-yl)benzamide] results in decreased expression of FGF9 mRNA (PMID 27188386)
- [NOG protein co-treated with Valproic Acid co-treated with dorsomorphin co-treated with 4-(5-benzo(1,3)dioxol-5-yl-4-pyridin-2-yl-1H-imidazol-2-yl)benzamide] results in decreased expression of FGF9 mRNA (PMID 27188386)
- [NOG protein co-treated with Vorinostat co-treated with dorsomorphin co-treated with 4-(5-benzo(1,3)dioxol-5-yl-4-pyridin-2-yl-1H-imidazol-2-yl)benzamide] results in decreased expression of FGF9 mRNA (PMID 27188386)
- [NOG protein co-treated with entinostat co-treated with dorsomorphin co-treated with 4-(5-benzo(1,3)dioxol-5-yl-4-pyridin-2-yl-1H-imidazol-2-yl)benzamide] results in increased expression of FGFBP3 mRNA (PMID 27188386)
- [NOG protein co-treated with methylmercuric chloride co-treated with dorsomorphin co-treated with 4-(5-benzo(1,3)dioxol-5-yl-4-pyridin-2-yl-1H-imidazol-2-yl)benzamide] results in increased expression of FGFBP3 mRNA (PMID 27188386)
- [NOG protein co-treated with Panobinostat co-treated with dorsomorphin co-treated with 4-(5-benzo(1,3)dioxol-5-yl-4-pyridin-2-yl-1H-imidazol-2-yl)benzamide] results in increased expression of FGFBP3 mRNA (PMID 27188386)
- [NOG protein co-treated with trichostatin A co-treated with dorsomorphin co-treated with 4-(5-benzo(1,3)dioxol-5-yl-4-pyridin-2-yl-1H-imidazol-2-yl)benzamide] results in increased expression of FGFBP3 mRNA (PMID 27188386)
- [NOG protein co-treated with Valproic Acid co-treated with dorsomorphin co-treated with 4-(5-benzo(1,3)dioxol-5-yl-4-pyridin-2-yl-1H-imidazol-2-yl)benzamide] results in increased expression of FGFBP3 mRNA (PMID 27188386)
- [NOG protein co-treated with entinostat co-treated with dorsomorphin co-treated with 4-(5-benzo(1,3)dioxol-5-yl-4-pyridin-2-yl-1H-imidazol-2-yl)benzamide] results in increased expression of FGFR1 mRNA (PMID 27188386)
- [NOG protein co-treated with Vorinostat co-treated with dorsomorphin co-treated with 4-(5-benzo(1,3)dioxol-5-yl-4-pyridin-2-yl-1H-imidazol-2-yl)benzamide] results in decreased expression of FGFR1 mRNA (PMID 27188386)
- [NOG protein co-treated with entinostat co-treated with dorsomorphin co-treated with 4-(5-benzo(1,3)dioxol-5-yl-4-pyridin-2-yl-1H-imidazol-2-yl)benzamide] results in increased expression of FGFR3 mRNA (PMID 27188386)
- [NOG protein co-treated with methylmercuric chloride co-treated with dorsomorphin co-treated with 4-(5-benzo(1,3)dioxol-5-yl-4-pyridin-2-yl-1H-imidazol-2-yl)benzamide] results in increased expression of FGFR3 mRNA (PMID 27188386)
- [NOG protein co-treated with Panobinostat co-treated with dorsomorphin co-treated with 4-(5-benzo(1,3)dioxol-5-yl-4-pyridin-2-yl-1H-imidazol-2-yl)benzamide] results in increased expression of FGFR3 mRNA (PMID 27188386)
- [NOG protein co-treated with trichostatin A co-treated with dorsomorphin co-treated with 4-(5-benzo(1,3)dioxol-5-yl-4-pyridin-2-yl-1H-imidazol-2-yl)benzamide] results in increased expression of FGFR3 mRNA (PMID 27188386)
- [NOG protein co-treated with Phenylmercuric Acetate co-treated with dorsomorphin co-treated with 4-(5-benzo(1,3)dioxol-5-yl-4-pyridin-2-yl-1H-imidazol-2-yl)benzamide] results in decreased expression of FGFR4 mRNA (PMID 27188386)
- [NOG protein co-treated with Phenylmercuric Acetate co-treated with dorsomorphin co-treated with 4-(5-benzo(1,3)dioxol-5-yl-4-pyridin-2-yl-1H-imidazol-2-yl)benzamide] results in increased expression of FGG mRNA (PMID 27188386)
- [NOG protein co-treated with trichostatin A co-treated with dorsomorphin co-treated with 4-(5-benzo(1,3)dioxol-5-yl-4-pyridin-2-yl-1H-imidazol-2-yl)benzamide] results in increased expression of FH mRNA (PMID 27188386)
- [NOG protein co-treated with Valproic Acid co-treated with dorsomorphin co-treated with 4-(5-benzo(1,3)dioxol-5-yl-4-pyridin-2-yl-1H-imidazol-2-yl)benzamide] results in increased expression of FH mRNA (PMID 27188386)
- [NOG protein co-treated with Valproic Acid co-treated with dorsomorphin co-treated with 4-(5-benzo(1,3)dioxol-5-yl-4-pyridin-2-yl-1H-imidazol-2-yl)benzamide] results in increased expression of FHDC1 mRNA (PMID 27188386)
- [NOG protein co-treated with Valproic Acid co-treated with dorsomorphin co-treated with 4-(5-benzo(1,3)dioxol-5-yl-4-pyridin-2-yl-1H-imidazol-2-yl)benzamide] results in decreased expression of FHIP2A mRNA (PMID 27188386)
- [NOG protein co-treated with Valproic Acid co-treated with dorsomorphin co-treated with 4-(5-benzo(1,3)dioxol-5-yl-4-pyridin-2-yl-1H-imidazol-2-yl)benzamide] results in decreased expression of FHIP2B mRNA (PMID 27188386)
- [NOG protein co-treated with Phenylmercuric Acetate co-treated with dorsomorphin co-treated with 4-(5-benzo(1,3)dioxol-5-yl-4-pyridin-2-yl-1H-imidazol-2-yl)benzamide] results in decreased expression of FHL1 mRNA (PMID 27188386)
- [NOG protein co-treated with mercuric bromide co-treated with dorsomorphin co-treated with 4-(5-benzo(1,3)dioxol-5-yl-4-pyridin-2-yl-1H-imidazol-2-yl)benzamide] results in decreased expression of FHOD3 mRNA (PMID 27188386)
- [NOG protein co-treated with Panobinostat co-treated with dorsomorphin co-treated with 4-(5-benzo(1,3)dioxol-5-yl-4-pyridin-2-yl-1H-imidazol-2-yl)benzamide] results in decreased expression of FHOD3 mRNA (PMID 27188386)
- [NOG protein co-treated with p-Chloromercuribenzoic Acid co-treated with dorsomorphin co-treated with 4-(5-benzo(1,3)dioxol-5-yl-4-pyridin-2-yl-1H-imidazol-2-yl)benzamide] results in decreased expression of FHOD3 mRNA (PMID 27188386)
- [NOG protein co-treated with Phenylmercuric Acetate co-treated with dorsomorphin co-treated with 4-(5-benzo(1,3)dioxol-5-yl-4-pyridin-2-yl-1H-imidazol-2-yl)benzamide] results in decreased expression of FHOD3 mRNA (PMID 27188386)
- [NOG protein co-treated with trichostatin A co-treated with dorsomorphin co-treated with 4-(5-benzo(1,3)dioxol-5-yl-4-pyridin-2-yl-1H-imidazol-2-yl)benzamide] results in decreased expression of FHOD3 mRNA (PMID 27188386)
- [NOG protein co-treated with Valproic Acid co-treated with dorsomorphin co-treated with 4-(5-benzo(1,3)dioxol-5-yl-4-pyridin-2-yl-1H-imidazol-2-yl)benzamide] results in decreased expression of FHOD3 mRNA (PMID 27188386)
- [NOG protein co-treated with Vorinostat co-treated with dorsomorphin co-treated with 4-(5-benzo(1,3)dioxol-5-yl-4-pyridin-2-yl-1H-imidazol-2-yl)benzamide] results in decreased expression of FHOD3 mRNA (PMID 27188386)
- [NOG protein co-treated with entinostat co-treated with dorsomorphin co-treated with 4-(5-benzo(1,3)dioxol-5-yl-4-pyridin-2-yl-1H-imidazol-2-yl)benzamide] results in increased expression of FIBCD1 mRNA (PMID 27188386)
- [NOG protein co-treated with Phenylmercuric Acetate co-treated with dorsomorphin co-treated with 4-(5-benzo(1,3)dioxol-5-yl-4-pyridin-2-yl-1H-imidazol-2-yl)benzamide] results in increased expression of FIBIN mRNA (PMID 27188386)
- [NOG protein co-treated with Vorinostat co-treated with dorsomorphin co-treated with 4-(5-benzo(1,3)dioxol-5-yl-4-pyridin-2-yl-1H-imidazol-2-yl)benzamide] results in increased expression of FIBIN mRNA (PMID 27188386)
- [NOG protein co-treated with trichostatin A co-treated with dorsomorphin co-treated with 4-(5-benzo(1,3)dioxol-5-yl-4-pyridin-2-yl-1H-imidazol-2-yl)benzamide] results in decreased expression of FIG4 mRNA (PMID 27188386)
- [NOG protein co-treated with trichostatin A co-treated with dorsomorphin co-treated with 4-(5-benzo(1,3)dioxol-5-yl-4-pyridin-2-yl-1H-imidazol-2-yl)benzamide] results in increased expression of FIGN mRNA (PMID 27188386)
- [NOG protein co-treated with Phenylmercuric Acetate co-treated with dorsomorphin co-treated with 4-(5-benzo(1,3)dioxol-5-yl-4-pyridin-2-yl-1H-imidazol-2-yl)benzamide] results in decreased expression of FIGNL1 mRNA (PMID 27188386)
- [NOG protein co-treated with p-Chloromercuribenzoic Acid co-treated with dorsomorphin co-treated with 4-(5-benzo(1,3)dioxol-5-yl-4-pyridin-2-yl-1H-imidazol-2-yl)benzamide] results in decreased expression of FILIP1 mRNA (PMID 27188386)
- [NOG protein co-treated with Phenylmercuric Acetate co-treated with dorsomorphin co-treated with 4-(5-benzo(1,3)dioxol-5-yl-4-pyridin-2-yl-1H-imidazol-2-yl)benzamide] results in decreased expression of FILIP1 mRNA (PMID 27188386)
- [NOG protein co-treated with Phenylmercuric Acetate co-treated with dorsomorphin co-treated with 4-(5-benzo(1,3)dioxol-5-yl-4-pyridin-2-yl-1H-imidazol-2-yl)benzamide] results in increased expression of FILIP1L mRNA (PMID 27188386)
- [NOG protein co-treated with Phenylmercuric Acetate co-treated with dorsomorphin co-treated with 4-(5-benzo(1,3)dioxol-5-yl-4-pyridin-2-yl-1H-imidazol-2-yl)benzamide] results in decreased expression of FIP1L1 mRNA (PMID 27188386)
- [NOG protein co-treated with entinostat co-treated with dorsomorphin co-treated with 4-(5-benzo(1,3)dioxol-5-yl-4-pyridin-2-yl-1H-imidazol-2-yl)benzamide] results in decreased expression of FJX1 mRNA (PMID 27188386)
- [NOG protein co-treated with p-Chloromercuribenzoic Acid co-treated with dorsomorphin co-treated with 4-(5-benzo(1,3)dioxol-5-yl-4-pyridin-2-yl-1H-imidazol-2-yl)benzamide] results in decreased expression of FJX1 mRNA (PMID 27188386)
- [NOG protein co-treated with Phenylmercuric Acetate co-treated with dorsomorphin co-treated with 4-(5-benzo(1,3)dioxol-5-yl-4-pyridin-2-yl-1H-imidazol-2-yl)benzamide] results in decreased expression of FJX1 mRNA (PMID 27188386)
- [NOG protein co-treated with trichostatin A co-treated with dorsomorphin co-treated with 4-(5-benzo(1,3)dioxol-5-yl-4-pyridin-2-yl-1H-imidazol-2-yl)benzamide] results in decreased expression of FJX1 mRNA (PMID 27188386)
- [NOG protein co-treated with Valproic Acid co-treated with dorsomorphin co-treated with 4-(5-benzo(1,3)dioxol-5-yl-4-pyridin-2-yl-1H-imidazol-2-yl)benzamide] results in decreased expression of FJX1 mRNA (PMID 27188386)
- [NOG protein co-treated with entinostat co-treated with dorsomorphin co-treated with 4-(5-benzo(1,3)dioxol-5-yl-4-pyridin-2-yl-1H-imidazol-2-yl)benzamide] results in increased expression of FKBP11 mRNA (PMID 27188386)
- [NOG protein co-treated with trichostatin A co-treated with dorsomorphin co-treated with 4-(5-benzo(1,3)dioxol-5-yl-4-pyridin-2-yl-1H-imidazol-2-yl)benzamide] results in increased expression of FKBP11 mRNA (PMID 27188386)
- [NOG protein co-treated with Vorinostat co-treated with dorsomorphin co-treated with 4-(5-benzo(1,3)dioxol-5-yl-4-pyridin-2-yl-1H-imidazol-2-yl)benzamide] results in increased expression of FKBP11 mRNA (PMID 27188386)
- [NOG protein co-treated with Phenylmercuric Acetate co-treated with dorsomorphin co-treated with 4-(5-benzo(1,3)dioxol-5-yl-4-pyridin-2-yl-1H-imidazol-2-yl)benzamide] results in increased expression of FKBP14 mRNA (PMID 27188386)
- [NOG protein co-treated with trichostatin A co-treated with dorsomorphin co-treated with 4-(5-benzo(1,3)dioxol-5-yl-4-pyridin-2-yl-1H-imidazol-2-yl)benzamide] results in increased expression of FKBP14 mRNA (PMID 27188386)
- [NOG protein co-treated with Valproic Acid co-treated with dorsomorphin co-treated with 4-(5-benzo(1,3)dioxol-5-yl-4-pyridin-2-yl-1H-imidazol-2-yl)benzamide] results in increased expression of FKBP14 mRNA (PMID 27188386)
- [NOG protein co-treated with Vorinostat co-treated with dorsomorphin co-treated with 4-(5-benzo(1,3)dioxol-5-yl-4-pyridin-2-yl-1H-imidazol-2-yl)benzamide] results in increased expression of FKBP14 mRNA (PMID 27188386)
- [NOG protein co-treated with Phenylmercuric Acetate co-treated with dorsomorphin co-treated with 4-(5-benzo(1,3)dioxol-5-yl-4-pyridin-2-yl-1H-imidazol-2-yl)benzamide] results in decreased expression of FKBP1B mRNA (PMID 27188386)
- [NOG protein co-treated with entinostat co-treated with dorsomorphin co-treated with 4-(5-benzo(1,3)dioxol-5-yl-4-pyridin-2-yl-1H-imidazol-2-yl)benzamide] results in increased expression of FKBP5 mRNA (PMID 27188386)
- [NOG protein co-treated with mercuric bromide co-treated with dorsomorphin co-treated with 4-(5-benzo(1,3)dioxol-5-yl-4-pyridin-2-yl-1H-imidazol-2-yl)benzamide] results in decreased expression of FKBP5 mRNA (PMID 27188386)
- [NOG protein co-treated with Phenylmercuric Acetate co-treated with dorsomorphin co-treated with 4-(5-benzo(1,3)dioxol-5-yl-4-pyridin-2-yl-1H-imidazol-2-yl)benzamide] results in decreased expression of FKBP5 mRNA (PMID 27188386)
- [NOG protein co-treated with Phenylmercuric Acetate co-treated with dorsomorphin co-treated with 4-(5-benzo(1,3)dioxol-5-yl-4-pyridin-2-yl-1H-imidazol-2-yl)benzamide] results in decreased expression of FLCN mRNA (PMID 27188386)
- [NOG protein co-treated with Thimerosal co-treated with dorsomorphin co-treated with 4-(5-benzo(1,3)dioxol-5-yl-4-pyridin-2-yl-1H-imidazol-2-yl)benzamide] results in increased expression of FLCN mRNA (PMID 27188386)
- [NOG protein co-treated with mercuric bromide co-treated with dorsomorphin co-treated with 4-(5-benzo(1,3)dioxol-5-yl-4-pyridin-2-yl-1H-imidazol-2-yl)benzamide] results in increased expression of FLI1 mRNA (PMID 27188386)
- [NOG protein co-treated with Phenylmercuric Acetate co-treated with dorsomorphin co-treated with 4-(5-benzo(1,3)dioxol-5-yl-4-pyridin-2-yl-1H-imidazol-2-yl)benzamide] results in increased expression of FLI1 mRNA (PMID 27188386)
- [NOG protein co-treated with Phenylmercuric Acetate co-treated with dorsomorphin co-treated with 4-(5-benzo(1,3)dioxol-5-yl-4-pyridin-2-yl-1H-imidazol-2-yl)benzamide] results in increased expression of FLNA mRNA (PMID 27188386)
- [NOG protein co-treated with entinostat co-treated with dorsomorphin co-treated with 4-(5-benzo(1,3)dioxol-5-yl-4-pyridin-2-yl-1H-imidazol-2-yl)benzamide] results in increased expression of FLNB mRNA (PMID 27188386)
- [NOG protein co-treated with mercuric bromide co-treated with dorsomorphin co-treated with 4-(5-benzo(1,3)dioxol-5-yl-4-pyridin-2-yl-1H-imidazol-2-yl)benzamide] results in increased expression of FLNB mRNA (PMID 27188386)
- [NOG protein co-treated with Phenylmercuric Acetate co-treated with dorsomorphin co-treated with 4-(5-benzo(1,3)dioxol-5-yl-4-pyridin-2-yl-1H-imidazol-2-yl)benzamide] results in increased expression of FLNB mRNA (PMID 27188386)
- [NOG protein co-treated with trichostatin A co-treated with dorsomorphin co-treated with 4-(5-benzo(1,3)dioxol-5-yl-4-pyridin-2-yl-1H-imidazol-2-yl)benzamide] results in increased expression of FLNB mRNA (PMID 27188386)
- [NOG protein co-treated with Valproic Acid co-treated with dorsomorphin co-treated with 4-(5-benzo(1,3)dioxol-5-yl-4-pyridin-2-yl-1H-imidazol-2-yl)benzamide] results in increased expression of FLNB mRNA (PMID 27188386)
- [NOG protein co-treated with Phenylmercuric Acetate co-treated with dorsomorphin co-treated with 4-(5-benzo(1,3)dioxol-5-yl-4-pyridin-2-yl-1H-imidazol-2-yl)benzamide] results in increased expression of FLNC mRNA (PMID 27188386)
- [NOG protein co-treated with Valproic Acid co-treated with dorsomorphin co-treated with 4-(5-benzo(1,3)dioxol-5-yl-4-pyridin-2-yl-1H-imidazol-2-yl)benzamide] results in decreased expression of FLOT2 mRNA (PMID 27188386)
- [NOG protein co-treated with trichostatin A co-treated with dorsomorphin co-treated with 4-(5-benzo(1,3)dioxol-5-yl-4-pyridin-2-yl-1H-imidazol-2-yl)benzamide] results in increased expression of FLRT1 mRNA (PMID 27188386)
- [NOG protein co-treated with entinostat co-treated with dorsomorphin co-treated with 4-(5-benzo(1,3)dioxol-5-yl-4-pyridin-2-yl-1H-imidazol-2-yl)benzamide] results in decreased expression of FLRT2 mRNA (PMID 27188386)
- [NOG protein co-treated with Panobinostat co-treated with dorsomorphin co-treated with 4-(5-benzo(1,3)dioxol-5-yl-4-pyridin-2-yl-1H-imidazol-2-yl)benzamide] results in decreased expression of FLRT2 mRNA (PMID 27188386)
- [NOG protein co-treated with Phenylmercuric Acetate co-treated with dorsomorphin co-treated with 4-(5-benzo(1,3)dioxol-5-yl-4-pyridin-2-yl-1H-imidazol-2-yl)benzamide] results in increased expression of FLRT2 mRNA (PMID 27188386)
- [NOG protein co-treated with trichostatin A co-treated with dorsomorphin co-treated with 4-(5-benzo(1,3)dioxol-5-yl-4-pyridin-2-yl-1H-imidazol-2-yl)benzamide] results in decreased expression of FLRT2 mRNA (PMID 27188386)
- [NOG protein co-treated with Valproic Acid co-treated with dorsomorphin co-treated with 4-(5-benzo(1,3)dioxol-5-yl-4-pyridin-2-yl-1H-imidazol-2-yl)benzamide] results in decreased expression of FLRT2 mRNA (PMID 27188386)
- [NOG protein co-treated with belinostat co-treated with dorsomorphin co-treated with 4-(5-benzo(1,3)dioxol-5-yl-4-pyridin-2-yl-1H-imidazol-2-yl)benzamide] results in increased expression of FLT1 mRNA (PMID 27188386)
- [NOG protein co-treated with entinostat co-treated with dorsomorphin co-treated with 4-(5-benzo(1,3)dioxol-5-yl-4-pyridin-2-yl-1H-imidazol-2-yl)benzamide] results in increased expression of FLT1 mRNA (PMID 27188386)
- [NOG protein co-treated with mercuric bromide co-treated with dorsomorphin co-treated with 4-(5-benzo(1,3)dioxol-5-yl-4-pyridin-2-yl-1H-imidazol-2-yl)benzamide] results in increased expression of FLT1 mRNA (PMID 27188386)
- [NOG protein co-treated with Panobinostat co-treated with dorsomorphin co-treated with 4-(5-benzo(1,3)dioxol-5-yl-4-pyridin-2-yl-1H-imidazol-2-yl)benzamide] results in increased expression of FLT1 mRNA (PMID 27188386)
- [NOG protein co-treated with Phenylmercuric Acetate co-treated with dorsomorphin co-treated with 4-(5-benzo(1,3)dioxol-5-yl-4-pyridin-2-yl-1H-imidazol-2-yl)benzamide] results in increased expression of FLT1 mRNA (PMID 27188386)
- [NOG protein co-treated with trichostatin A co-treated with dorsomorphin co-treated with 4-(5-benzo(1,3)dioxol-5-yl-4-pyridin-2-yl-1H-imidazol-2-yl)benzamide] results in increased expression of FLT1 mRNA (PMID 27188386)
- [NOG protein co-treated with Valproic Acid co-treated with dorsomorphin co-treated with 4-(5-benzo(1,3)dioxol-5-yl-4-pyridin-2-yl-1H-imidazol-2-yl)benzamide] results in increased expression of FLT1 mRNA (PMID 27188386)
